# TC 3.E: Light absorption-driven transporters

about
|
faq
Home
Search
Superfamilies
Analyze
Browse
TCDB is operated by the
Saier Lab Bioinformatics Group
3.E: Light absorption-driven transporters
Light absorption-driven transporters. Transport systems that utilize light energy to drive transport of a solute (e.g., an ion) are included in this subclass.
View Families
3.E.1
The Ion-translocating Microbial Rhodopsin (MR) Family
3.E.2
The Photosynthetic Reaction Center (PRC) Family

3.E.1  The Ion-translocating Microbial Rhodopsin (MR) Family
3.E.2  The Photosynthetic Reaction Center (PRC) Family
3.E.3  The HelioRhodopsin (HelioR) Family
3.E.4  The Green Sulfur Bacterial Photosynthetic Reaction Center Apparatus (GSB-PRC) Family
3.E.5  Artificial Superstructured Optoionic Heterojunction Ion Pump (ASOH-IP) Family